Regulon: TyrR regulon
Species: Yersinia pestis KIM
Database: RegPrecise 3
Biological process: Aromatic amino acid metabolism
Effector: Tyrosine; Phenylalanine
Regulator family: TyrR
Regulator locus tag: y1988
Regulog: TyrR - Enterobacteriales
Regulator type: Transcription factor
Regulation mode: activator (repressor)
Size: 6 genes in 5 operons
Method: comparative genomics reconstruction; positions are relative to the first gene's start codon

Regulated operons:
Operon COG2814
  Site: TAGTCATGTTAACTTTACAA at -68 (score 4.2)
  COG2814 (y3709): Predicted tyrosine transporter, COG2814 family
Operon aroL
  Site: GTGTATTATTAATTTTACGT at -174 (score 5)
  aroL (y0972): Shikimate kinase III (EC 2.7.1.71)
Operon aroF-tyrA
  Sites: TAGTAATTATTTATTTACAA at -114 (score 5.2); ATGGATTGAAAACTTTACAT at -92 (score 4.5)
  aroF (y0903): 2-keto-3-deoxy-D-arabino-heptulosonate-7-phosphate synthase (EC 2.5.1.54)
  tyrA (y0904): Chorismate mutase I (EC 5.4.99.5) / Cyclohexadienyl dehydrogenase (EC 1.3.1.12)(EC 1.3.1.43)
Operon tyrP
  Site: tcGTAAAcTatAATTTACAC at -266 (score 5.4)
  tyrP (y2979): Tyrosine-specific transport protein
Operon aroP
  Site: GTGTAATTAAATGATTACAT at -234 (score 5.3)
  aroP (y0765): Aromatic amino acid transport protein AroP
